Kinetic measurements of one enzymatic reaction
Homo sapiens: enzyme, SLC6A8 (P48029). Source: Molecular Mechanism of SLC6A8 Dysfunction with c.1699T?>?C (p.S567P) Mutation in Cerebral Creatine Deficiency Syndromes (PMID 38233148).
  forward direction; tissue cerebrovascular endothelial cell

Reaction: Creatine <-> Creatine (SABIO-RK)